Organism: Hypoxylon pulicicidum MF5954
Core enzymes: TC (Pyr4), PT (PaxC), PT (DMATS), PT (DMATS)

Genes, in cluster order
- nodW (AUM60065.1): cytochrome P450 monooxygenase NodW
- nodR (AUM60066.1): cytochrome P450 monooxygenase NodR
- nodX (AUM60050.1): CoA transferase NodX
- nodM (AUM60051.1): FAD-dependent monooxygenase NodM
- nodB (AUM60064.1): terpene cyclase NodB
- nodO (AUM60052.1): FAD-linked oxidoreductase NodO
- nodJ (AUM60053.1): cytochrome P450 monooxygenase NodJ
- nodC (AUM60067.1): prenyltransferase NodC
- nodY1 (AUM60054.1): FAD-dependent monooxygenase NodY1
- nodD2 (AUM60055.1): DMATS-type prenyltransferase NodD2
- nodD1 (AUM60056.1): DMATS-type prenyltransferase NodD1
- nodY2 (AUM60057.1): FAD-dependent monooxygenase NodY2
- nodZ (AUM60058.1): cytochrome P450 monooxygenase NodZ

References: PMID 29283570, doi:10.1021/jacs.7b10909

The cluster makes nodulisporic acid F (FunBGCs FBGC00475).